4-carboxymuconolactone carboxy-lyase
KEGG reaction R03470

Equation:
2-Carboxy-2,5-dihydro-5-oxofuran-2-acetate <=> 2-Oxo-2,3-dihydrofuran-5-acetate + CO2

Compounds:
  CO2 (C00011, CO2)
  2-Carboxy-2,5-dihydro-5-oxofuran-2-acetate (C01278, C7H6O6)
  2-Oxo-2,3-dihydrofuran-5-acetate (C03586, C6H6O4)

Substrate-product pairs:
  2-Carboxy-2,5-dihydro-5-oxofuran-2-acetate / 2-Oxo-2,3-dihydrofuran-5-acetate (RC00938)

Pathways:
  Benzoate degradation (map00362)
  Metabolic pathways (map01100)
  Microbial metabolism in diverse environments (map01120)
  Degradation of aromatic compounds (map01220)

Enzymes:
  4-carboxymuconolactone decarboxylase (EC 4.1.1.44)

Orthologs:
  4-carboxymuconolactone decarboxylase (pcaC, K01607)
  3-oxoadipate enol-lactonase / 4-carboxymuconolactone decarboxylase (pcaL, K14727)

Cross-references:
  RHEA: 23351
